hydrogen sulfide:NAD+ oxidoreductase (CoA-dependent)
KEGG reaction R10419

[Equation]
Hydrogen sulfide + NAD+ <=> Sulfur + NADH + H+

[Compounds]
  NAD+ (C00003, C21H28N7O14P2)
  NADH (C00004, C21H29N7O14P2)
  H+ (C00080, H)
  Sulfur (C00087, S)
  Hydrogen sulfide (C00283, H2S)

[Substrate-product pairs]
  NAD+ / NADH (RC00001)
  Sulfur / Hydrogen sulfide (RC00227)

[Pathways]
  Sulfur metabolism (map00920)
  Metabolic pathways (map01100)
  Microbial metabolism in diverse environments (map01120)
  Sulfur cycle (map01320)

[Modules]
  Sulfur reduction, sulfur => sulfide (M00986)

[Enzymes]
  NAD(P)H sulfur oxidoreductase (CoA-dependent) (EC 1.8.1.18)

[Orthologs]
  CoA-dependent NAD(P)H sulfur oxidoreductase (CoADR, K18367)
